CTSK (cathepsin K)
Signalling relations curated in SPIKE. Organism: Homo sapiens.

Member of: Cathepsin B-related (family)
Downstream: CTSK activates (+) BID by proteolytic processing [Cirman 2004, PMID 14581476]
Interacts with: SERPINB3 (IP) [PMID 16189514]; FGFR3 (IP) [PMID 16169070]